trichodiene synthase (EC 4.2.3.6): catalytic mechanism

trichodiene synthase (TS) is a member of the Isoprenoid Synthase Type I superfamily. The formation of trichodiene is the first committed step in the biosynthesis of trichothecenes produced by fungi. Trichothecenes are sesquiterpenoid toxins that act by inhibiting protein biosynthesis.
Reference protein: Trichodiene synthase, TRI5 (P13513) of Fusarium sporotrichioides
Reaction: 2-trans,6-trans-farnesyl diphosphate(3-) (CHEBI:175763) => trichodiene (CHEBI:15861) + diphosphate(3-) (CHEBI:33019)

Catalytic residues:
- Thr96 (Thr96 in PDB 1jfg chain A, CATH 1.10.600.10): steric role, van der waals interaction
- Leu97 (Leu97 in PDB 1jfg chain A, CATH 1.10.600.10): steric role, van der waals interaction
- Tyr93 (Tyr93 in PDB 1jfg chain A, CATH 1.10.600.10): electrostatic stabiliser, polar/non-polar interaction, van der waals interaction
- Arg182 (Arg182 in PDB 1jfg chain A, CATH 1.10.600.10): electrostatic stabiliser, hydrogen bond donor, increase nucleophilicity, promote heterolysis
- Lys232 (Lys232 in PDB 1jfg chain A, CATH 1.10.600.10): electrostatic stabiliser, hydrogen bond donor, increase nucleophilicity, promote heterolysis
- Arg304 (Arg304 in PDB 1jfg chain A, CATH 1.10.600.10): electrostatic stabiliser, hydrogen bond donor, increase nucleophilicity, promote heterolysis
- Tyr305 (Tyr305 in PDB 1jfg chain A, CATH 1.10.600.10): electrostatic stabiliser, hydrogen bond donor, increase nucleophilicity, promote heterolysis
- Asp100 (Asp100 in PDB 1jfg chain A, CATH 1.10.600.10): electrostatic stabiliser, metal ligand

Mechanism proposal 1 (rating 3 of 3): The active site contour is complementary in both shape and hyrdophobicity to the productive conformer of the farnesyl substrate [PMID:11698643]. The three magnesium ions are bound to the enzyme in the presence of the substrate, the binding of which triggers a protein conformational change. The purpose of the protein conformational change is proposed to facilitate the departure of the pyrophosphate group of the substrate. The pyrophosphate attacks the C3 cationic carbon in a nucleophilic addition reaction followed by an intramolecular elimination of the pyrophosphate. Intramolecular electrophilic addition across the C1-C6 bond to form the six-membered ring. Intramolecular electrophilic addition across the C10-C7 bond to form the five-membered ring. The Pyrophosphate deprotonates the substrate, which initiates the first methyl migration, followed by a second methyl migration and finally a 1,4-hydride shift.
Step 1. The binding of the substrate causes a conformation change in the active site, which promotes the elimination of the pyrophosphate. The substrate is ionised by the dipohsphate interactions with the Mg(II) ions, Arg304, Lys232, Arg182 and Tyr305. Positive charge of carbo cation delocalised over the three terminal carbon atoms.
Step 2. Recapture of one of the alpha-phosphate oxygens by the C3 cation results in formation of (3R)-nerolidyl diphosphate [PMID:11698643] in a nucleophilic addition reaction.
Step 3. Intramolecular elimination of the pyrophosphate. Free rotation about the C2-C3 bond from the transoid to cisoid conformation orientates the empty p orbital of C1 in the cation towards the C6-C7 pi orbital to facilitate the C1-C6 bond formation. It is currently unclear is this is concomitant with, or prior to the dipohsphate departure [PMID:11698643]. The positive charge of carbo cation delocalised over the three terminal carbon atoms. It is likely that the phosphate remains bound and aids in electrostatic stabilisation of the reaction intermediates [PMID:11698643].
Step 4. Intramolecular electrophilic addition across the C1-C6 bond to form the six-membered ring. Positive charge on the C7 may be stabilised by the cation-pi interaction with the side chain of Tyr93.
Step 5. Intramolecular electrophilic addition across the C10-C7 bond to form the five-membered ring. The C10 carbocation is stabilised through long range electrostatic interactions with Asp100 and the pyrophosphate [PMID:11698643].
Step 6. This final carbocation is quenched by proton elimination from C12, mediated by the pyrophosphate. This proton abstraction initiates the first methyl migration, followed by a second methyl migration and finally a 1,4-hydride shift.
Chemical components: bimolecular nucleophilic addition, cyclisation, intermediate terminated, overall product formed, native state of enzyme regenerated, charge delocalisation, intramolecular electrophilic addition, dephosphorylation, overall reactant used, intramolecular rearrangement, intermediate formation, proton transfer, intramolecular elimination
References: Structure of trichodiene synthase from Fusarium sporotrichioides provides mechanistic inferences on the terpene cyclization cascade (PMID:11698643); Which Is More Likely in Trichodiene Biosynthesis: Hydride or Proton Transfer? (PMID:16986960); Role of Arginine-304 in the Diphosphate-Triggered Active Site Closure Mechanism of Trichodiene Synthase†,‡ (PMID:16171386); Structural and mechanistic analysis of trichodiene synthase using site-directed mutagenesis: Probing the catalytic function of tyrosine-295 and the asparagine-225/serine-229/glutamate-233–Mg2+B motif (PMID:17996718); The absolute configuration of isochamigrene: new insights into the cyclisation mechanism of trichodiene synthase. (PMID:29565430)
